Pathway figure: Schematic representation of gene expression patterns
Paper: Reduction of the geomagnetic field delays Arabidopsis thaliana flowering time through downregulation of flowering‐related genes. Chiara Agliassa, et al. Bioelectromagnetics. 2018 Jul;39(5):361-374. PMC6032911, F5
Text mining of the figure suggests these Homo sapiens genes: CLOCK, GNAI3, FBN2, RHBDF2, GNAT3, GNAT1, GNAI1, GNAI2, GNAO1, SERPINF2, GNAZ, UBXN11, GNAT2

Caption: Schematic representation of gene expression patterns in A. thaliana leaves and floral meristem under near‐null magnetic field (NNMF). Leaf gene regulation of clock, photoperiod pathway, vernalization pathway, gibberellin pathway, and regulatory network is depicted during early, intermediate, and late stages of flowering according to data of Table . An early downregulation of clock, photoperiod, gibberellin, and vernalization pathways is accompanied by a downregulation of AP1 and GA20ox. In the floral meristem (data from Table ), NNMF determines an early downregulation of the gibberellin pathway, AGL24 and AP1, with a significant upregulation of LFY, FD, and SVP. In both leaves and floral meristem data, upregulation is shown in green, downregulation in light red, and no regulation in white [Fornara et al., ; Jaeger et al., ; Valentim et al., ].
